benzyloxycarbonylleucyl-leucyl-leucine aldehyde (part 2 of 3)
Mus musculus, Comparative Toxicogenomics Database, MeSH C072553

- MYBPC3 protein affects the reaction [benzyloxycarbonylleucyl-leucyl-leucine aldehyde results in decreased expression of GSG1L mRNA] (PMID 25566086)
- benzyloxycarbonylleucyl-leucyl-leucine aldehyde inhibits the reaction [Cycloheximide inhibits the reaction [Lead results in increased expression of GSTA1 mRNA]] (PMID 16243960)
- benzyloxycarbonylleucyl-leucyl-leucine aldehyde inhibits the reaction [Cycloheximide inhibits the reaction [Mercury results in increased expression of GSTA1 mRNA]] (PMID 16243960)
- benzyloxycarbonylleucyl-leucyl-leucine aldehyde inhibits the reaction [Cycloheximide inhibits the reaction [Tetrachlorodibenzodioxin results in increased expression of GSTA1 mRNA]] (PMID 16243960)
- benzyloxycarbonylleucyl-leucyl-leucine aldehyde inhibits the reaction [Cycloheximide promotes the reaction [Copper results in decreased expression of GSTA1 mRNA]] (PMID 16243960)
- MYBPC3 protein affects the reaction [benzyloxycarbonylleucyl-leucyl-leucine aldehyde results in decreased expression of GUCY1A1 mRNA] (PMID 25566086)
- MYBPC3 protein affects the reaction [benzyloxycarbonylleucyl-leucyl-leucine aldehyde results in decreased expression of GYG1 mRNA] (PMID 25566086)
- MYBPC3 protein affects the reaction [benzyloxycarbonylleucyl-leucyl-leucine aldehyde results in decreased expression of H2-AB1 mRNA] (PMID 25566086)
- [MYBPC3 protein affects the susceptibility to benzyloxycarbonylleucyl-leucyl-leucine aldehyde] which results in decreased expression of H2AC10 mRNA (PMID 25566086)
- [MYBPC3 protein affects the susceptibility to benzyloxycarbonylleucyl-leucyl-leucine aldehyde] which results in decreased expression of H2AC12 mRNA (PMID 25566086)
- [MYBPC3 protein affects the susceptibility to benzyloxycarbonylleucyl-leucyl-leucine aldehyde] which results in decreased expression of H2AC13 mRNA (PMID 25566086)
- [MYBPC3 protein affects the susceptibility to benzyloxycarbonylleucyl-leucyl-leucine aldehyde] which results in decreased expression of H2AC15 mRNA (PMID 25566086)
- [MYBPC3 protein affects the susceptibility to benzyloxycarbonylleucyl-leucyl-leucine aldehyde] which results in decreased expression of H2AC22 mRNA (PMID 25566086)
- [MYBPC3 protein affects the susceptibility to benzyloxycarbonylleucyl-leucyl-leucine aldehyde] which results in decreased expression of H2AC7 mRNA (PMID 25566086)
- [MYBPC3 protein affects the susceptibility to benzyloxycarbonylleucyl-leucyl-leucine aldehyde] which results in decreased expression of HAGHL mRNA (PMID 25566086)
- MYBPC3 protein affects the reaction [benzyloxycarbonylleucyl-leucyl-leucine aldehyde results in decreased expression of HES1 mRNA] (PMID 25566086)
- benzyloxycarbonylleucyl-leucyl-leucine aldehyde inhibits the reaction [Resveratrol results in decreased expression of HIF1A protein] (PMID 24221993)
- Cycloheximide inhibits the reaction [benzyloxycarbonylleucyl-leucyl-leucine aldehyde results in increased expression of HIF1A protein] (PMID 23593480)
- MYBPC3 protein affects the reaction [benzyloxycarbonylleucyl-leucyl-leucine aldehyde results in decreased expression of HIGD1B mRNA] (PMID 25566086)
- benzyloxycarbonylleucyl-leucyl-leucine aldehyde promotes the reaction [Cadmium results in increased expression of HMOX1 protein] (PMID 31521246)
- benzyloxycarbonylleucyl-leucyl-leucine aldehyde promotes the reaction [Tetrachlorodibenzodioxin results in increased expression of HMOX1 mRNA] (PMID 18835339)
- benzyloxycarbonylleucyl-leucyl-leucine aldehyde inhibits the reaction [Tetracaine results in decreased expression of HNRNPA1 mRNA] (PMID 34822839)
- [MYBPC3 protein affects the susceptibility to benzyloxycarbonylleucyl-leucyl-leucine aldehyde] which results in decreased expression of HOPX mRNA (PMID 25566086)
- MYBPC3 protein affects the reaction [benzyloxycarbonylleucyl-leucyl-leucine aldehyde results in decreased expression of HR mRNA] (PMID 25566086)
- Quercetin inhibits the reaction [benzyloxycarbonylleucyl-leucyl-leucine aldehyde results in increased expression of HSF2 protein] (PMID 15914627)
- Quercetin inhibits the reaction [benzyloxycarbonylleucyl-leucyl-leucine aldehyde results in increased expression of HSF4 protein] (PMID 15914627)
- Quercetin inhibits the reaction [benzyloxycarbonylleucyl-leucyl-leucine aldehyde results in increased expression of HSPA4 protein] (PMID 15914627)
- [MYBPC3 protein affects the susceptibility to benzyloxycarbonylleucyl-leucyl-leucine aldehyde] which results in increased expression of HSPA8 mRNA (PMID 25566086)
- benzyloxycarbonylleucyl-leucyl-leucine aldehyde inhibits the reaction [Acrylamide results in decreased expression of HSPA9 protein] (PMID 37353096)
- Quercetin inhibits the reaction [benzyloxycarbonylleucyl-leucyl-leucine aldehyde results in increased expression of HSPB1 protein] (PMID 15914627)
- MYBPC3 protein affects the reaction [benzyloxycarbonylleucyl-leucyl-leucine aldehyde results in decreased expression of HSPB2 mRNA] (PMID 25566086)
- benzyloxycarbonylleucyl-leucyl-leucine aldehyde inhibits the reaction [Isoproterenol results in increased secretion of IL18 protein] (PMID 15178407)
- benzyloxycarbonylleucyl-leucyl-leucine aldehyde inhibits the reaction [[Chloroquine co-treated with lipopolysaccharide, E coli O55-B5] results in increased secretion of IL6 protein] (PMID 28134560)
- benzyloxycarbonylleucyl-leucyl-leucine aldehyde inhibits the reaction [lipopolysaccharide, E coli O55-B5 results in increased secretion of IL6 protein] (PMID 28134560)
- benzyloxycarbonylleucyl-leucyl-leucine aldehyde inhibits the reaction [INS1 protein results in decreased expression of IRS1 protein] (PMID 24219910)
- MYBPC3 protein affects the reaction [benzyloxycarbonylleucyl-leucyl-leucine aldehyde results in increased expression of INSL6 mRNA] (PMID 25566086)
- benzyloxycarbonylleucyl-leucyl-leucine aldehyde inhibits the reaction [triptolide results in decreased expression of IRS1 protein] (PMID 32061799)
- benzyloxycarbonylleucyl-leucyl-leucine aldehyde inhibits the reaction [Acrylamide results in decreased expression of ITPR3 protein] (PMID 37353096)
- benzyloxycarbonylleucyl-leucyl-leucine aldehyde inhibits the reaction [KU-32 compound inhibits the reaction [NRG1 protein results in increased expression of and results in increased phosphorylation of JUN protein]] (PMID 23240583)
- benzyloxycarbonylleucyl-leucyl-leucine aldehyde promotes the reaction [NRG1 protein results in increased expression of and results in increased phosphorylation of JUN protein] (PMID 23240583)
- Cycloheximide inhibits the reaction [benzyloxycarbonylleucyl-leucyl-leucine aldehyde results in increased expression of JUN protein] (PMID 23593480)
- [MYBPC3 protein affects the susceptibility to benzyloxycarbonylleucyl-leucyl-leucine aldehyde] which results in decreased expression of KBTBD11 mRNA (PMID 25566086)
- [2-tert-butylhydroquinone co-treated with benzyloxycarbonylleucyl-leucyl-leucine aldehyde] promotes the reaction [NFE2L2 protein binds to KEAP1 protein] (PMID 18512965)
- benzyloxycarbonylleucyl-leucyl-leucine aldehyde promotes the reaction [NFE2L2 protein binds to KEAP1 protein] (PMID 18512965)
- MYBPC3 protein affects the reaction [benzyloxycarbonylleucyl-leucyl-leucine aldehyde results in increased expression of KIF1A mRNA] (PMID 25566086)
- benzyloxycarbonylleucyl-leucyl-leucine aldehyde inhibits the reaction [TRAF2 protein results in decreased expression of KLF2 protein] (PMID 35635602)
- MYBPC3 protein affects the reaction [benzyloxycarbonylleucyl-leucyl-leucine aldehyde results in decreased expression of KLHL6 mRNA] (PMID 25566086)
- [MYBPC3 protein affects the susceptibility to benzyloxycarbonylleucyl-leucyl-leucine aldehyde] which results in decreased expression of KY mRNA (PMID 25566086)
- MYBPC3 protein affects the reaction [benzyloxycarbonylleucyl-leucyl-leucine aldehyde results in decreased expression of LDB3 mRNA] (PMID 25566086)
- [MYBPC3 protein affects the susceptibility to benzyloxycarbonylleucyl-leucyl-leucine aldehyde] which results in decreased expression of LGALS1 mRNA (PMID 25566086)
- MYBPC3 protein affects the reaction [benzyloxycarbonylleucyl-leucyl-leucine aldehyde results in decreased expression of LMO7 mRNA] (PMID 25566086)
- MYBPC3 protein affects the reaction [benzyloxycarbonylleucyl-leucyl-leucine aldehyde results in decreased expression of LRRC10 mRNA] (PMID 25566086)
- [MYBPC3 protein affects the susceptibility to benzyloxycarbonylleucyl-leucyl-leucine aldehyde] which results in decreased expression of LRRC10 mRNA (PMID 25566086)
- [MYBPC3 protein affects the susceptibility to benzyloxycarbonylleucyl-leucyl-leucine aldehyde] which results in decreased expression of LRRC75A mRNA (PMID 25566086)
- [MYBPC3 protein affects the susceptibility to benzyloxycarbonylleucyl-leucyl-leucine aldehyde] which results in increased expression of LUC7L mRNA (PMID 25566086)
- MYBPC3 protein affects the reaction [benzyloxycarbonylleucyl-leucyl-leucine aldehyde results in decreased expression of LXN mRNA] (PMID 25566086)
- MYBPC3 protein affects the reaction [benzyloxycarbonylleucyl-leucyl-leucine aldehyde results in increased expression of MAP1B mRNA] (PMID 25566086)
- benzyloxycarbonylleucyl-leucyl-leucine aldehyde promotes the reaction [Cadmium results in increased lipidation of MAP1LC3B protein] (PMID 31521246)
- benzyloxycarbonylleucyl-leucyl-leucine aldehyde inhibits the reaction [Lipopolysaccharides results in increased phosphorylation of MAPK1 protein] (PMID 25780039)
- benzyloxycarbonylleucyl-leucyl-leucine aldehyde inhibits the reaction [Lipopolysaccharides results in increased phosphorylation of MAPK3 protein] (PMID 25780039)
- MAPK8 affects the reaction [benzyloxycarbonylleucyl-leucyl-leucine aldehyde results in increased expression of PMAIP1 mRNA] (PMID 23593480)
- MAPK8 gene mutant form results in decreased susceptibility to benzyloxycarbonylleucyl-leucyl-leucine aldehyde (PMID 23593480)
- MAPK9 inhibits the reaction [benzyloxycarbonylleucyl-leucyl-leucine aldehyde results in increased expression of PMAIP1 mRNA] (PMID 23593480)
- benzyloxycarbonylleucyl-leucyl-leucine aldehyde inhibits the reaction [Benzo(a)pyrene results in increased degradation of MAPKAPK2 protein] (PMID 35427736)
- MYBPC3 protein affects the reaction [benzyloxycarbonylleucyl-leucyl-leucine aldehyde results in decreased expression of MB mRNA] (PMID 25566086)
- benzyloxycarbonylleucyl-leucyl-leucine aldehyde inhibits the reaction [Ethanol results in increased degradation of MBD2 protein] (PMID 23395981)
- benzyloxycarbonylleucyl-leucyl-leucine aldehyde inhibits the reaction [Ethanol results in increased degradation of MBD3 protein] (PMID 23395981)
- [MYBPC3 protein affects the susceptibility to benzyloxycarbonylleucyl-leucyl-leucine aldehyde] which results in decreased expression of MCM5 mRNA (PMID 25566086)
- benzyloxycarbonylleucyl-leucyl-leucine aldehyde inhibits the reaction [Ethanol results in increased degradation of MECP2 protein] (PMID 23395981)
- 2-(2-amino-3-methoxyphenyl)-4H-1-benzopyran-4-one inhibits the reaction [benzyloxycarbonylleucyl-leucyl-leucine aldehyde inhibits the reaction [[Phytol inhibits the reaction [alpha-MSH results in increased expression of MITF protein]] which results in decreased ubiquitination of MITF protein]] (PMID 29486182)
- benzyloxycarbonylleucyl-leucyl-leucine aldehyde inhibits the reaction [Phytol inhibits the reaction [alpha-MSH results in increased expression of MITF protein]] (PMID 29486182)
- benzyloxycarbonylleucyl-leucyl-leucine aldehyde inhibits the reaction [[Phytol inhibits the reaction [alpha-MSH results in increased expression of MITF protein]] which results in decreased ubiquitination of MITF protein] (PMID 29486182)
- MYBPC3 protein affects the reaction [benzyloxycarbonylleucyl-leucyl-leucine aldehyde results in increased expression of MLKL mRNA] (PMID 25566086)
- [MYBPC3 protein affects the susceptibility to benzyloxycarbonylleucyl-leucyl-leucine aldehyde] which results in decreased expression of MMP23 mRNA (PMID 25566086)
- MYBPC3 protein affects the reaction [benzyloxycarbonylleucyl-leucyl-leucine aldehyde results in increased expression of MOCS1 mRNA] (PMID 25566086)
- MYBPC3 protein affects the reaction [benzyloxycarbonylleucyl-leucyl-leucine aldehyde results in increased expression of MT3 mRNA] (PMID 25566086)
- MYBPC3 protein affects the reaction [benzyloxycarbonylleucyl-leucyl-leucine aldehyde results in decreased expression of MYBPC3 mRNA] (PMID 25566086, 25566086)
- MYBPC3 protein affects the reaction [benzyloxycarbonylleucyl-leucyl-leucine aldehyde results in decreased expression of MYBPHL mRNA] (PMID 25566086)
- MYBPC3 protein affects the reaction [benzyloxycarbonylleucyl-leucyl-leucine aldehyde results in decreased expression of MYL1 mRNA] (PMID 25566086)
- MYBPC3 protein affects the reaction [benzyloxycarbonylleucyl-leucyl-leucine aldehyde results in decreased expression of MYL7 mRNA] (PMID 25566086)
- MYBPC3 protein affects the reaction [benzyloxycarbonylleucyl-leucyl-leucine aldehyde results in decreased expression of MYO5B mRNA] (PMID 25566086)
- MYBPC3 protein affects the reaction [benzyloxycarbonylleucyl-leucyl-leucine aldehyde results in decreased expression of MYZAP mRNA] (PMID 25566086)
- MYBPC3 protein affects the reaction [benzyloxycarbonylleucyl-leucyl-leucine aldehyde results in decreased expression of NACAD mRNA] (PMID 25566086)
- MYBPC3 protein affects the reaction [benzyloxycarbonylleucyl-leucyl-leucine aldehyde results in decreased expression of NIPSNAP2 mRNA] (PMID 25566086)
- MYBPC3 protein affects the reaction [benzyloxycarbonylleucyl-leucyl-leucine aldehyde results in decreased expression of NMRK2 mRNA] (PMID 25566086)
- MYBPC3 protein affects the reaction [benzyloxycarbonylleucyl-leucyl-leucine aldehyde results in decreased expression of PCDH7 mRNA] (PMID 25566086)
- MYBPC3 protein affects the reaction [benzyloxycarbonylleucyl-leucyl-leucine aldehyde results in decreased expression of PDK1 mRNA] (PMID 25566086)
- MYBPC3 protein affects the reaction [benzyloxycarbonylleucyl-leucyl-leucine aldehyde results in decreased expression of PDLIM5 mRNA] (PMID 25566086)
- MYBPC3 protein affects the reaction [benzyloxycarbonylleucyl-leucyl-leucine aldehyde results in decreased expression of PERM1 mRNA] (PMID 25566086)
- MYBPC3 protein affects the reaction [benzyloxycarbonylleucyl-leucyl-leucine aldehyde results in decreased expression of PFKP mRNA] (PMID 25566086)
- MYBPC3 protein affects the reaction [benzyloxycarbonylleucyl-leucyl-leucine aldehyde results in decreased expression of PIP5K1B mRNA] (PMID 25566086)
- MYBPC3 protein affects the reaction [benzyloxycarbonylleucyl-leucyl-leucine aldehyde results in decreased expression of PLAC8 mRNA] (PMID 25566086)
- MYBPC3 protein affects the reaction [benzyloxycarbonylleucyl-leucyl-leucine aldehyde results in decreased expression of PPP1R14C mRNA] (PMID 25566086)
- MYBPC3 protein affects the reaction [benzyloxycarbonylleucyl-leucyl-leucine aldehyde results in decreased expression of PRC1 mRNA] (PMID 25566086)
- MYBPC3 protein affects the reaction [benzyloxycarbonylleucyl-leucyl-leucine aldehyde results in decreased expression of RARRES2 mRNA] (PMID 25566086)
- MYBPC3 protein affects the reaction [benzyloxycarbonylleucyl-leucyl-leucine aldehyde results in decreased expression of SH3KBP1 mRNA] (PMID 25566086)
- MYBPC3 protein affects the reaction [benzyloxycarbonylleucyl-leucyl-leucine aldehyde results in decreased expression of SNRK mRNA] (PMID 25566086)
- MYBPC3 protein affects the reaction [benzyloxycarbonylleucyl-leucyl-leucine aldehyde results in decreased expression of SPON2 mRNA] (PMID 25566086)
- MYBPC3 protein affects the reaction [benzyloxycarbonylleucyl-leucyl-leucine aldehyde results in decreased expression of SPSB4 mRNA] (PMID 25566086)
- MYBPC3 protein affects the reaction [benzyloxycarbonylleucyl-leucyl-leucine aldehyde results in decreased expression of SSPN mRNA] (PMID 25566086)
- MYBPC3 protein affects the reaction [benzyloxycarbonylleucyl-leucyl-leucine aldehyde results in decreased expression of TFRC mRNA] (PMID 25566086)
- MYBPC3 protein affects the reaction [benzyloxycarbonylleucyl-leucyl-leucine aldehyde results in decreased expression of THY1 mRNA] (PMID 25566086)
- MYBPC3 protein affects the reaction [benzyloxycarbonylleucyl-leucyl-leucine aldehyde results in decreased expression of TMEM204 mRNA] (PMID 25566086)
- MYBPC3 protein affects the reaction [benzyloxycarbonylleucyl-leucyl-leucine aldehyde results in decreased expression of TMOD1 mRNA] (PMID 25566086)
- MYBPC3 protein affects the reaction [benzyloxycarbonylleucyl-leucyl-leucine aldehyde results in decreased expression of TNNI2 mRNA] (PMID 25566086)
- MYBPC3 protein affects the reaction [benzyloxycarbonylleucyl-leucyl-leucine aldehyde results in decreased expression of TRIL mRNA] (PMID 25566086)
- MYBPC3 protein affects the reaction [benzyloxycarbonylleucyl-leucyl-leucine aldehyde results in decreased expression of TSC22D4 mRNA] (PMID 25566086)
- MYBPC3 protein affects the reaction [benzyloxycarbonylleucyl-leucyl-leucine aldehyde results in decreased expression of UNC13C mRNA] (PMID 25566086)
- MYBPC3 protein affects the reaction [benzyloxycarbonylleucyl-leucyl-leucine aldehyde results in decreased expression of ZBTB8B mRNA] (PMID 25566086)
- MYBPC3 protein affects the reaction [benzyloxycarbonylleucyl-leucyl-leucine aldehyde results in increased expression of NGF mRNA] (PMID 25566086)
- MYBPC3 protein affects the reaction [benzyloxycarbonylleucyl-leucyl-leucine aldehyde results in increased expression of PDPN mRNA] (PMID 25566086)
- MYBPC3 protein affects the reaction [benzyloxycarbonylleucyl-leucyl-leucine aldehyde results in increased expression of SLC6A9 mRNA] (PMID 25566086)
- MYBPC3 protein affects the reaction [benzyloxycarbonylleucyl-leucyl-leucine aldehyde results in increased expression of SPRR2G mRNA] (PMID 25566086)
- MYBPC3 protein affects the reaction [benzyloxycarbonylleucyl-leucyl-leucine aldehyde results in increased expression of SYBU mRNA] (PMID 25566086)
- MYBPC3 protein affects the reaction [benzyloxycarbonylleucyl-leucyl-leucine aldehyde results in increased expression of TENM4 mRNA] (PMID 25566086)
- MYBPC3 protein affects the susceptibility to benzyloxycarbonylleucyl-leucyl-leucine aldehyde (PMID 25566086)
- [MYBPC3 protein affects the susceptibility to benzyloxycarbonylleucyl-leucyl-leucine aldehyde] which results in decreased expression of MYL12B mRNA (PMID 25566086)
- [MYBPC3 protein affects the susceptibility to benzyloxycarbonylleucyl-leucyl-leucine aldehyde] which results in decreased expression of MYLK mRNA (PMID 25566086)
- [MYBPC3 protein affects the susceptibility to benzyloxycarbonylleucyl-leucyl-leucine aldehyde] which results in decreased expression of NRM mRNA (PMID 25566086)
- [MYBPC3 protein affects the susceptibility to benzyloxycarbonylleucyl-leucyl-leucine aldehyde] which results in decreased expression of PBK mRNA (PMID 25566086)
- [MYBPC3 protein affects the susceptibility to benzyloxycarbonylleucyl-leucyl-leucine aldehyde] which results in decreased expression of PDLIM4 mRNA (PMID 25566086)
- [MYBPC3 protein affects the susceptibility to benzyloxycarbonylleucyl-leucyl-leucine aldehyde] which results in decreased expression of PLEKHG2 mRNA (PMID 25566086)
- [MYBPC3 protein affects the susceptibility to benzyloxycarbonylleucyl-leucyl-leucine aldehyde] which results in decreased expression of PLK1 mRNA (PMID 25566086)
- [MYBPC3 protein affects the susceptibility to benzyloxycarbonylleucyl-leucyl-leucine aldehyde] which results in decreased expression of PPARGC1B mRNA (PMID 25566086)
- [MYBPC3 protein affects the susceptibility to benzyloxycarbonylleucyl-leucyl-leucine aldehyde] which results in decreased expression of PPP1R3G mRNA (PMID 25566086)
- [MYBPC3 protein affects the susceptibility to benzyloxycarbonylleucyl-leucyl-leucine aldehyde] which results in decreased expression of ROBO4 mRNA (PMID 25566086)
- [MYBPC3 protein affects the susceptibility to benzyloxycarbonylleucyl-leucyl-leucine aldehyde] which results in decreased expression of RRM2 mRNA (PMID 25566086)
- [MYBPC3 protein affects the susceptibility to benzyloxycarbonylleucyl-leucyl-leucine aldehyde] which results in decreased expression of SYNPO mRNA (PMID 25566086)
- [MYBPC3 protein affects the susceptibility to benzyloxycarbonylleucyl-leucyl-leucine aldehyde] which results in decreased expression of TK1 mRNA (PMID 25566086)
- [MYBPC3 protein affects the susceptibility to benzyloxycarbonylleucyl-leucyl-leucine aldehyde] which results in decreased expression of TMEM176A mRNA (PMID 25566086)
- [MYBPC3 protein affects the susceptibility to benzyloxycarbonylleucyl-leucyl-leucine aldehyde] which results in decreased expression of TMEM176B mRNA (PMID 25566086)
- [MYBPC3 protein affects the susceptibility to benzyloxycarbonylleucyl-leucyl-leucine aldehyde] which results in decreased expression of TRIB2 mRNA (PMID 25566086)
- [MYBPC3 protein affects the susceptibility to benzyloxycarbonylleucyl-leucyl-leucine aldehyde] which results in decreased expression of ZFYVE21 mRNA (PMID 25566086)
- [MYBPC3 protein affects the susceptibility to benzyloxycarbonylleucyl-leucyl-leucine aldehyde] which results in increased expression of NRIP3 mRNA (PMID 25566086)
- [MYBPC3 protein affects the susceptibility to benzyloxycarbonylleucyl-leucyl-leucine aldehyde] which results in increased expression of SF1 mRNA (PMID 25566086)
- [MYBPC3 protein affects the susceptibility to benzyloxycarbonylleucyl-leucyl-leucine aldehyde] which results in increased expression of SWT1 mRNA (PMID 25566086)
- [MYBPC3 protein affects the susceptibility to benzyloxycarbonylleucyl-leucyl-leucine aldehyde] which results in increased expression of UFD1 mRNA (PMID 25566086)
- [arsenite co-treated with benzyloxycarbonylleucyl-leucyl-leucine aldehyde] results in increased expression of MYC protein (PMID 24457827)
